Pathway figure: Induction of triglyceride accumulation and mitochondrial maintenance in muscle cells by lactate
Paper: Induction of triglyceride accumulation and mitochondrial maintenance in muscle cells by lactate. Jingquan Sun, et al. Sci Rep. 2016;6:33732. PMC5028732, F8
Candidate Homo sapiens genes, from OCR of the figure and alias matching: TG, DLAT, HCAR1, PDHX, PDHA2, PDHB, CHPT1, DLD, PDHA1, MCAT

Caption: . Signaling pathway and action of lactate in myotubes.
